Equation: mycinamicin VI + S-adenosyl-L-methionine = mycinamicin III + S-adenosyl-L-homocysteine + H(+)
Participants:
- mycinamicin VI [mycinamicin VI(1+)]: CHEBI:63311; formula C35H58NO11, charge 1; SMILES CC[C@H]1OC(=O)/C=C/[C@H](C)[C@@H](O[C@@H]2O[C@H](C)C[C@H]([NH+](C)C)[C@H]2O)[C@@H](C)C[C@@H](C)C(=O)/C=C/C=C/[C@@H]1CO[C@@H]1O[C@H](C)[C@@H](O)[C@@H](O)[C@H]1O
- S-adenosyl-L-methionine [S-adenosyl-L-methionine zwitterion]: CHEBI:59789; formula C15H23N6O5S, charge 1; SMILES C[S+](CC[C@H]([NH3+])C(=O)[O-])C[C@H]1O[C@@H](n2cnc3c(N)ncnc32)[C@H](O)[C@@H]1O
- mycinamicin III [mycinamicin III(1+)]: CHEBI:63308; formula C36H60NO11, charge 1; SMILES CC[C@H]1OC(=O)/C=C/[C@H](C)[C@@H](O[C@@H]2O[C@H](C)C[C@H]([NH+](C)C)[C@H]2O)[C@@H](C)C[C@@H](C)C(=O)/C=C/C=C/[C@@H]1CO[C@@H]1O[C@H](C)[C@@H](O)[C@@H](O)[C@H]1OC
- S-adenosyl-L-homocysteine [S-adenosyl-L-homocysteine zwitterion]: CHEBI:57856; formula C14H20N6O5S, charge 0; SMILES Nc1ncnc2c1ncn2[C@@H]1O[C@H](CSCC[C@H]([NH3+])C(=O)[O-])[C@@H](O)[C@H]1O
- H(+) [hydron]: CHEBI:15378; formula H, charge 1; SMILES [H+]
Reaction SMILES (left to right): CC[C@H]1OC(=O)/C=C/[C@H](C)[C@@H](O[C@@H]2O[C@H](C)C[C@H]([NH+](C)C)[C@H]2O)[C@@H](C)C[C@@H](C)C(=O)/C=C/C=C/[C@@H]1CO[C@@H]1O[C@H](C)[C@@H](O)[C@@H](O)[C@H]1O.C[S+](CC[C@H]([NH3+])C(=O)[O-])C[C@H]1O[C@@H](N2C=NC3=C2N=CN=C3N)[C@H](O)[C@@H]1O>>CC[C@H]1OC(=O)/C=C/[C@H](C)[C@@H](O[C@@H]2O[C@H](C)C[C@H]([NH+](C)C)[C@H]2O)[C@@H](C)C[C@@H](C)C(=O)/C=C/C=C/[C@@H]1CO[C@@H]1O[C@H](C)[C@@H](O)[C@@H](O)[C@H]1OC.NC1=NC=NC2=C1N=CN2[C@@H]1O[C@H](CSCC[C@H]([NH3+])C(=O)[O-])[C@@H](O)[C@H]1O.[H+]
Status: approved, chemically balanced.

Enzymes curated in Swiss-Prot (1 proteins, 1 organisms):
- Micromonospora griseorubida: mycE (Q83WF2; experimental; PMID:19415708, PMID:21884704)

Literature: PMID:19415708, PMID:21884704

Enzyme classification: EC 2.1.1.238, mycinamicin VI 2''-O-methyltransferase
Gene Ontology function: GO:0102302 mycinamicin VI 2''-O-methyltransferase activity
Cross-references: MetaCyc RXN-12801; KEGG R09822
Rhea entry RHEA:31643.
